Curated chemical-gene interactions, Comparative Toxicogenomics Database
Organism: Aves

Interactions in context:
- the compound binds to and results in increased activity of THRA protein (PMID 17532181)
- the compound inhibits the reaction [Triiodothyronine binds to and results in increased activity of THRA protein] (PMID 17532181)

Compound: tetrachlorodian (MeSH C041181)
